Ortholog: major outer membrane protein
KEGG ortholog K03162
Symbol: ompA

[Functional classification]
  KEGG Orthology (KO) > Brite Hierarchies > Protein families: signaling and cellular processes > Transporters
  Transporters > Other transporters > Pores ion channels

[Cross-references]
  TC: 1.B.2.1

[References]
  Sun G et al. Structural and functional analyses of the major outer membrane protein of Chlamydia trachomatis. J Bacteriol 189:6222-35 (2007) doi:10.1128/JB.00552-07
  Brunelle BW and Sensabaugh GF. The ompA gene in Chlamydia trachomatis differs in phylogeny and rate of evolution from other regions of the genome. Infect Immun 74:578-85 (2006) doi:10.1128/IAI.74.1.578-585.2006
